Candidate Homo sapiens genes, from OCR of the figure and alias matching: SYK, LYN, BLNK, STAT3

Caption: BTK signaling pathway. BTK translocates to the plasma membrane by interacting with PIP3 to become membrane-bound where it undergoes sequential activation through trans-phosphorylation by Lyn and Syk kinases, followed by autophosphorylation. The downstream substrates of activated BTK and their associated signaling cascades are indicated.
Paper: Ibrutinib and novel BTK inhibitors in clinical development. Akintunde Akinleye, et al. J Hematol Oncol. 2013;6:59-59. PMC3751776, F2
Pathway figure: BTK signaling pathway
